# Uncombable hair syndrome
KEGG disease H01796
Also called: Spun glass hair syndrome; Pili trianguli et canaliculi
Category: Congenital malformation

Uncombable hair syndrome (UHS) is a rare anomaly of the hair shaft characterized by dry, frizzy, spangly, and often fair hair that is resistant to being combed flat. Both simplex and familial UHS-affected cases with autosomal dominant as well as recessive inheritance have been described. Recently, the identification of causative mutations were reported. No proven therapy exists. In the typical case, improvement may occur over time and spontaneous regression has been reported. Scanning electron microscopy of hair samples provides definitive evidence for diagnosis of clinically suspected UHS and eliminates other hair abnormalities from the differential diagnosis.

[Genes]
* (UHS1) PADI3 (peptidyl arginine deiminase 3)
* (UHS2) TGM3 (transglutaminase 3)
* (UHS3) TCHH (trichohyalin)

[Pathways]
* Cornified envelope formation (hsa04382)

[Networks]
* Cornified envelope formation (nt06545)

[Classification]
* Human diseases in ICD-11 classification > 14 Diseases of the skin > Genetic or developmental disorders affecting the skin > EC21  Genetic defects of hair or hair growth
* Pathway-based classification of diseases > Cellular process > nt06545  Cornified envelope formation

[Cross-references]
* ICD-11: EC21.0
* MeSH: C536939
* OMIM: 191480 617251 617252

[References]
* Hicks J et al. Uncombable hair (cheveux incoiffables, pili trianguli et canaliculi) syndrome: brief review and role of scanning electron microscopy in diagnosis. Ultrastruct Pathol 25:99-103 (2001) doi:10.1080/01913120117514
* U Basmanav FB et al. Mutations in Three Genes Encoding Proteins Involved in Hair Shaft Formation Cause Uncombable Hair Syndrome. Am J Hum Genet 99:1292-1304 (2016) PMID:27866708 [PADI3 TGM3 TCHH]
